TP53BP1 (tumor protein p53 binding protein 1)
Signalling relations curated in SPIKE. Organism: Homo sapiens.

- Upstream: MDC1 activates (+) TP53BP1 by physical interaction [Bekker-Jensen 2005, PMID 16009723]
- Upstream: PPP5C inhibits (-) TP53BP1 by dephosphorylation [Kang 2009, PMID 19176521]
- Upstream: RAD18-UBE2B activates (+) TP53BP1 by ubiquitination [Watanabe 2009, PMID 19228710]
- Upstream: H2AX activates (+) TP53BP1 by physical interaction [Ward 2003, PMID 12697768]
- Upstream: PAXIP1 activates (+) TP53BP1 by physical interaction [Wu 2009, PMID 19414588]
- Upstream: CDK1 regulates (effect not stated) TP53BP1 by phosphorylation [Linding 2007, PMID 17570479] [van Vugt 2010, PMID 20126263]
- Upstream: ATR regulates (effect not stated) TP53BP1 by phosphorylation. Stokes et al (Comb Lab) [Stokes 2007, PMID 18077418]
- Upstream: H4 activates (+) TP53BP1 by physical interaction [Yang 2008, PMID 18296440] [Huertas 2009, PMID 19218832]
- Upstream: H3 activates (+) TP53BP1 by physical interaction [Shiloh 2006, PMID 16774833]
- Upstream: CycB-Cdc2 regulates (effect not stated) TP53BP1 by phosphorylation [Linding 2007, PMID 17570479] [van Vugt 2010, PMID 20126263]
- Upstream: H3C15 activates (+) TP53BP1 by physical interaction [Shiloh 2006, PMID 16774833]
- Upstream: H3-4 activates (+) TP53BP1 by physical interaction [Shiloh 2006, PMID 16774833]
- Upstream: ATM activates (+) TP53BP1 by phosphorylation [Lee 2009, PMID 18996087] [Matsuoka 2007, PMID 17525332] [Riches 2008, PMID 18644834]
- Upstream: H4C16 activates (+) TP53BP1 by physical interaction. Found in Drosophila [Huertas 2009, PMID 19218832] [Yang 2008, PMID 18296440]
- Downstream: TP53BP1 activates (+) HDAC4 by physical interaction [Adams 2006, PMID 16945145]
- Downstream: TP53BP1 activates (+) the regulation of CHEK2 by ATM by physical interaction, acting on ATM [Munoz 2007, PMID 17690115]
- Downstream: TP53BP1 activates (+) the regulation of BRCA1 by ATM by transcription regulation, acting on ATM [Munoz 2007, PMID 17690115]
- Downstream: TP53BP1 activates (+) PAXIP1 by physical interaction. Recruitment to DNA damage sites. [Munoz 2007, PMID 17690115]
- Downstream: TP53BP1 activates (+) RIF1 [Silverman 2004, PMID 15342490]
- Downstream: TP53BP1 activates (+) TP53 by physical interaction [Chen 2007, PMID 17634560]
- Interacts with: DCLRE1C [PMID 15574327, 16644291, 16945145]; DCLRE1A (IP) [PMID 18848520]; H3C2 [PMID 16415788]; EIF1B (Y2H) [PMID 17145710]; USP28 (IP) [PMID 16901786]; TP53 (IP) [PMID 16713569, 17634560]; H2AX (Y2H) [PMID 12697768, 17024177, 17145710]; H4C15 [PMID 16415788]; PLK1 (IP) [PMID 20126263]; NEK1 (Y2H) [PMID 17145710]; TOPBP1 (IP) [PMID 15897014]; PAXIP1 (IP) [PMID 14576432, 19414588, 19481982]; MDC1 (Y2H) [PMID 17145710]